MNXR168561: reaction in the MetaNetX namespace

Reaction: a fatty acyl-CoA + hexadecasphinganine = N-acylhexadecasphinganine + CoA
Not balanced or not checked.

The same reaction in each source database:
- Rhea 44692: hexadecasphinganine + a fatty acyl-CoA = N-acylhexadecasphinganine + CoA + H(+)
